MNXR168006: ent-sandaracopimaradiene 3-hydroxylase

Reaction: reduced [NADPH--hemoprotein reductase] + O2 + ent-sandaracopimara-8(14),15-diene = oxidized [NADPH--hemoprotein reductase] + ent-sandaracopimaradien-3beta-ol + H2O
Not balanced or not checked.
Compounds:
- reduced [NADPH--hemoprotein reductase] (MNXM1090405; rheaG:11964)
- O2 (MNXM735438; chebi:15379), O2, charge 0, SMILES O=O
- ent-sandaracopimara-8(14),15-diene (MNXM736447; chebi:50061), C20H32, charge 0, SMILES C=C[C@@]1(C)C=C2CC[C@@H]3C(C)(C)CCC[C@@]3(C)[C@@H]2CC1
- oxidized [NADPH--hemoprotein reductase] (MNXM1090406; rheaG:11965)
- ent-sandaracopimaradien-3beta-ol (MNXM145668; chebi:78255), C20H32O, charge 0, SMILES C=C[C@@]1(C)C=C2CC[C@@H]3C(C)(C)[C@H](O)CC[C@@]3(C)[C@@H]2CC1
- H2O (WATER; mnx:WATER), H2O, charge 0, SMILES [H]O[H]
EC numbers: 1.14.14.70 (ent-sandaracopimaradiene 3-hydroxylase)

The same reaction in each source database:
- Rhea 41464: ent-sandaracopimara-8(14),15-diene + reduced [NADPH--hemoprotein reductase] + O2 = ent-sandaracopimaradien-3beta-ol + oxidized [NADPH--hemoprotein reductase] + H2O + H(+)
